EC 3.4.19.7: N-Formylmethionyl-peptidase (BRENDA)
Reaction: release of an N-terminal, formyl-methionyl residue from a polypeptide
Class: Hydrolases > Acting on peptide bonds (peptidases) > Omega peptidases
Synonyms: (fMet)-releasing enzyme, Aminopeptidase, formylmethionine, Formylmethionine aminopeptidase

Protein:
- Rattus norvegicus [Suda 1980, Sherriff 1992]

Natural substrates and products:
- N-Formylmethionyl oligopeptides + H2O -> ? (the presence of this enzyme in intestinal mucosa can prevent absorption of intact bioactive potent inflammatory N-formylmethionyl oligopeptides produced by commensal bacteria in the gut lumen); Rattus norvegicus [Sherriff 1992]

Substrates and products:
- highly specific for N-formyl-Met peptides, will not cleave methionyl peptides or N-formyl derivatives of amino acids other than methionine; Rattus norvegicus [Suda 1980]
- Acetyl-Met-Leu + H2O -> ?; Rattus norvegicus [Sherriff 1992]
- Acetyl-Met-Leu-Phe + H2O -> ?; Rattus norvegicus [Sherriff 1992]
- Formylnorleucine-Leu-Phe + H2O -> ?; Rattus norvegicus [Sherriff 1992]
- N-Formyl-Met 2-naphthylamide + H2O -> N-Formyl-Met + 2-naphthylamine; Rattus norvegicus [Suda 1980, Sherriff 1992]
- N-Formyl-Met-Leu + H2O -> N-Formyl-Met + Leu; Rattus norvegicus [Suda 1980, Sherriff 1992]
- N-Formyl-Met-Leu-Phe + H2O -> N-Formyl-Met + Leu-Phe; Rattus norvegicus [Sherriff 1992]
- N-Formyl-Met-Leu-Tyr + H2O -> N-Formyl-Met + Leu-Tyr; Rattus norvegicus [Sherriff 1992]
- N-Formyl-Met-Phe + H2O -> N-Formyl-Met + Phe; Rattus norvegicus [Sherriff 1992]
- N-Formyl-Met-Trp + H2O -> N-Formyl-Met + Trp; Rattus norvegicus [Sherriff 1992]
- N-Formyl-Met-Val + H2O -> N-Formyl-Met + Val; Rattus norvegicus [Sherriff 1992]
- Natural formylmethionine oligopeptide from E. coli culture supernatants + H2O -> ? (loss of bioactivity and immuno-reactivity); Rattus norvegicus [Sherriff 1992]

Metals and ions:
- Cl- (activates); Rattus norvegicus [Suda 1980, Sherriff 1992]
- Cl- (maximal activity at 1 M); Rattus norvegicus [Sherriff 1992]

Inhibitors (-):
- 2-mercaptoethanol; DTT; N3-; not: EDTA; Rattus norvegicus [Sherriff 1992]
- not: EDTA; Rattus norvegicus [Suda 1980]
- 2-Benzyl succinate; Rattus norvegicus [Sherriff 1992]
- Cd2+; Rattus norvegicus [Suda 1980, Sherriff 1992]
- Cu2+ (markedly); Rattus norvegicus [Sherriff 1992]
- Cu2+ (moderate); Rattus norvegicus [Suda 1980]
- Fe2+ (moderate); Rattus norvegicus [Suda 1980]
- Fe2+ (not); Rattus norvegicus [Sherriff 1992]
- heavy metal ions; Rattus norvegicus [Suda 1980]
- Hg2+; Rattus norvegicus [Suda 1980, Sherriff 1992]
- NEM (weak); Rattus norvegicus [Suda 1980]
- phenylmethanesulfonyl fluoride (weak); Rattus norvegicus [Suda 1980, Sherriff 1992]
- Zn2+ (moderate); Rattus norvegicus [Sherriff 1992]

KM:
- 0.02 mM for Acetyl-Met-Leu; Rattus norvegicus [Sherriff 1992]
- 0.03 mM for N-Formyl-Met-Leu; Rattus norvegicus [Suda 1980]
- 0.04 mM for N-Formyl-Met-Leu; Rattus norvegicus [Sherriff 1992]
- 0.06 mM for N-Formyl-Met-Val; Rattus norvegicus [Sherriff 1992]
- 0.16 mM for Acetyl-Met-Leu-Phe; Rattus norvegicus [Sherriff 1992]
- 0.18 mM for N-Formyl-Met-Leu-Phe; Rattus norvegicus [Sherriff 1992]
- 0.2 mM for N-Formyl-Met 2-naphthylamide; Rattus norvegicus [Suda 1980]
- 0.22 mM for N-Formyl-Met-Leu-Tyr; Rattus norvegicus [Sherriff 1992]
- 0.23 mM for Formylnorleucine-Leu-Phe; Rattus norvegicus [Sherriff 1992]
- 0.63 mM for N-Formyl-Met-Phe; Rattus norvegicus [Sherriff 1992]
- 0.71 mM for N-Formyl-Met-Trp; Rattus norvegicus [Sherriff 1992]
- 1.7 mM for N-Formyl-Met 2-naphthylamide; Rattus norvegicus [Sherriff 1992]

kcat:
- 12.3 s-1 for N-Formyl-Met-Leu-Phe; Rattus norvegicus [Sherriff 1992]
- 15.5 s-1 for N-Formyl-Met-Leu-Tyr; Rattus norvegicus [Sherriff 1992]
- 230 s-1 for N-Formyl-Met 2-naphthylamide; Rattus norvegicus [Suda 1980]
- 27.1 s-1 for Acetyl-Met-Leu-Phe; Rattus norvegicus [Sherriff 1992]
- 31.3 s-1 for N-Formyl-Met-Trp; Rattus norvegicus [Sherriff 1992]
- 5.17 s-1 for N-Formyl-Met-Leu; Rattus norvegicus [Sherriff 1992]
- 5.45 s-1 for Acetyl-Met-Leu; Rattus norvegicus [Sherriff 1992]
- 5.94 s-1 for N-Formyl-Met-Val; Rattus norvegicus [Sherriff 1992]
- 70.2 s-1 for N-Formyl-Met-Phe; Rattus norvegicus [Sherriff 1992]
- 76.4 s-1 for N-Formyl-Met 2-naphthylamide; Rattus norvegicus [Sherriff 1992]

Specific activity:
- 12.86 µmol/min/mg; Rattus norvegicus [Sherriff 1992]

Source tissue:
- gut (lowest level in oesophagus and stomach and a shallow diminishing gradient from proximal small intestine to distal colon and rectum); Rattus norvegicus [Sherriff 1992]
- intestine; Rattus norvegicus [Sherriff 1992]
- liver; Rattus norvegicus [Suda 1980]

Subunits:
- tetramer (4 * 72000, SDS-PAGE); Rattus norvegicus [Suda 1980]

Molecular weight:
- 290000 Da (rat, gel filtration); Rattus norvegicus [Suda 1980]
- 72000 Da (4 * 72000, SDS-PAGE); Rattus norvegicus [Suda 1980]

pH optimum:
- 7.8; Rattus norvegicus [Suda 1980]

pH range:
- 6-10 (6: about 40% of activity maximum, 10: about 50% of activity maximum); Rattus norvegicus [Suda 1980]

Temperature optimum:
- 37 °C (assay at); Rattus norvegicus [Suda 1980, Sherriff 1992]

Purification:
- intestine; Rattus norvegicus [Sherriff 1992]

References:
[Suda 1980] Suda, H.; Yamamoto, K.; Aoyagi, T.; Umezawa, H. Purification and properties of N-formylmethionine aminopeptidase from rat liver (1980), Biochim. Biophys. Acta, 616, 60-67.
[Sherriff 1992] Sherriff, R.M.; Broom, M.F.; Chadwick, V.S. Isolation and purification of N-formylmethionine aminopeptidase from rat intestine (1992), Biochim. Biophys. Acta, 1119, 275-280.